MNXR164469: reaction in the MetaNetX namespace

Reaction: 4alpha-methyl-5alpha-ergosta-8,14,24(28)-trien-3beta-ol (MNXM2619) + formate (MNXM39) + an oxidized flavin (MNXM729100) + H2O (WATER) = a reduced flavin (MNXM728238) + O2 (MNXM735438) + 30-oxoobtusifoliol (MNXM819104)
Not balanced or not checked.
Compounds:
- 4alpha-methyl-5alpha-ergosta-8,14,24(28)-trien-3beta-ol (MNXM2619; chebi:30109), C29H46O, charge 0, SMILES C=C(CC[C@@H](C)[C@H]1CC=C2C3=C(CC[C@@]21C)[C@@]1(C)CC[C@H](O)[C@@H](C)[C@@H]1CC3)C(C)C
- formate (MNXM39; chebi:15740), CHO2, charge -1, SMILES [H]C(=O)[O-]
- an oxidized flavin (MNXM729100; chebi:60531), C12H8N4O2*, charge -1, SMILES [*]N1C2=CC(C)=C(C)C=C2N=C2C(=O)[N-]C(=O)N=C21
- H2O (WATER; mnx:WATER), H2O, charge 0, SMILES [H]O[H]
- a reduced flavin (MNXM728238; chebi:62787), C12H11N4O2*, charge 0, SMILES [*]N1C2=CC(C)=C(C)C=C2NC2=C1NC(=O)NC2=O
- O2 (MNXM735438; chebi:15379), O2, charge 0, SMILES O=O
- 30-oxoobtusifoliol (MNXM819104; metacycM:CPD-21439), C30H48O2, charge 0, SMILES C=C(CC[C@@H](C)[C@H]1CC[C@@]2(C=O)C3=C(CC[C@]12C)[C@@]1(C)CC[C@H](O)[C@@H](C)[C@@H]1CC3)C(C)C
EC numbers: 1.14.14

The same reaction in each source database:
- MetaCyc RXN-19833: 30-oxoobtusifoliol + dioxygen + a reduced [NADPH-hemoprotein reductase] => 4alpha-methyl-5alpha-ergosta-8,14,24(28)-trien-3beta-ol + formate + H2O + an oxidized [NADPH-hemoprotein reductase] + H+
